Biosynthesis pathway of different stilbenes in plants
A Scots pine 4‐coumarate:CoA ligase with high cinnamic acid affinity is the primary candidate for pinosylvin biosynthesis. Steven Taniwan, et al. Plant J. 2026 Feb 19;125(4). PMC12917453, F1

Biosynthesis pathway of different stilbenes in plants.Pinosylvin is synthesized from cinnamic acid, whereas resveratrol is synthesized from 4‐coumaric acid. The enzyme that activates cinnamic acid to cinnamoyl‐CoA is unknown. PAL, phenylalanine ammonia lyase; C4H, cinnamate‐4‐hydroxylase; 4CL, 4‐coumarate:CoA ligase; STS, stilbene synthase; PS, pinosylvin synthase; RS, resveratrol synthase
